A drug

Properties:
  Formula: NH3
  Exact mass: 16.0292
  Mol weight: 17.03

Efficacy:
  Diagnostic aid (cardiac imaging, liver imaging), Radioactive agent

The drug described above: Ammonia N 13 (USP)
KEGG drug D02915

Products:
  AMMONIA N 13 (Decatur Memorial Hospital), AMMONIA N 13 (University of Wisconsin System), AMMONIA (3D Imaging Drug Design and Development LLC), AMMONIA N 13 (Biomedical Research Foundation of Northwest Louisiana), AMMONIA N-13 (Brigham and Women's Hospital), AMMONIA (Cardinal Health 414), AMMONIA N 13 (Ionetix Corporation), AMMONIA (Kreitchman PET Center), AMMONIA N 13 (Massachusetts General Hospital), AMMONIA N 13 (Mayo Clinic), AMMONIA N 13 (NCM USA Bronx LLC), AMMONIA N 13 (PETNET Solutions), AMMONIA N-13 (Precision Nuclear LLC), AMMONIA N 13 (SOFIE), AMMONIA (SOFIE Co. dba SOFIE), AMMONIA (Shertech Laboratories), AMMONIA N-13 (The Methodist Hospital Research Institute), AMMONIA N 13 (University of California), AMMONIA (University of Texas Southwestern Medical Center), AMMONIA N 13 (Wisconsin Medical Radiopharmacy), AMMONIA N 13 (Essential Isotopes), AMMONIA N 13 (The Johns Hopkins University), AMMONIA N 13 (UCSF Radiopharmaceutical Facility), AMMONIA N 13 (Washington University School of Medicine)

Classification:
  Anatomical Therapeutic Chemical (ATC) classification > V VARIOUS > V09 DIAGNOSTIC RADIOPHARMACEUTICALS > V09G CARDIOVASCULAR SYSTEM > V09GX Other cardiovascular system diagnostic radiopharmaceuticals > V09GX05 Ammonia (13N)
  New drug approvals in the USA [br08319.html] > New molecular entities and new therapeutic biological products
  New drug approvals in the USA, Europe and Japan [br08328.html] > Approval dates by FDA, EMA and PMDA

Comment:
  ATC code: V09GX05
  Product: D02915<US>

Cross-references:
  CAS: 34819-78-8
  PubChem: 17397072
  LigandBox: D02915
